MIR6880 (Homo sapiens): relations recorded in Comparative Toxicogenomics Database

MIR6880 is affected by chromium(6+) [PMID 35101437].